5-Dehydroavenasterol (cpd14519) in ModelSEED biochemistry

formula C29H46O, charge 0, mass 410.0; SMILES C/C=C(/CC[C@@H](C)[C@H]1CC[C@H]2C3=CC=C4C[C@@H](O)CC[C@]4(C)[C@H]3CC[C@]12C)C(C)C; InChIKey XPRWWANUPMYKMF-HVEGQNEHSA-N

KEGG C15783; MetaCyc CPD-4126

Formed in:
- delta7-Avenasterol => 2 H+ + 5-Dehydroavenasterol (rxn07317, EC 1.14.21.6)
- avenasterol => 2 H+ + 5-Dehydroavenasterol (rxn23901, EC 1.3.3.-)
- delta5-Avenasterol => 2 H+ + 5-Dehydroavenasterol (rxn39813)
- NADP + delta5-Avenasterol <=> NADPH + H+ + 5-Dehydroavenasterol (rxn43532, EC 1.3.1.21)
- O2 + 2 H+ + avenasterol + 2 FERROCYTOCHROME-B5 <=> 2 H2O + 5-Dehydroavenasterol + 2 FERRICYTOCHROME-B5 (rxn48457)
Consumed in:
- 2 H+ + 5-Dehydroavenasterol <=> Isofucosterol (rxn07318, EC 1.3.1.21)
- 2 NADPH + 5-Dehydroavenasterol => 2 NADP + delta5-Avenasterol (rxn23902, EC 1.3.1.21)